Olfr270 (MGI:MGI:3030104)
Organism: Mus musculus
Type: Gene Ontology causal activity model

Annotated activities:
- Or13d1 acts causally upstream of or within G protein-coupled receptor signaling pathway [sequence alignment: PMID 14611657]
- Or13d1 acts causally upstream of or within sensory perception of smell [sequence alignment: PMID 14611657]
- Or13d1 has olfactory receptor activity [sequence alignment: PMID 14611657]
Other statements:
- Or13d1 (located in membrane) [sequence alignment: PMID 14611657]